AGO4 (Homo sapiens): relations recorded in Comparative Toxicogenomics Database
This database curates links between chemicals and genes. Its gene-to-gene pairs are inferred by rule, often only because both genes are linked to the same chemical, so the cited papers may not show a direct effect.

AGO4 has its expression controlled by NOG [PMID 27188386].
AGO4 is affected by (+)-catechin [PMID 24763279]; 17beta-estradiol [PMID 22217510, 31614463, 32145629]; CGP 52608 [PMID 28238834]; Resveratrol [PMID 23557933]; Silver [PMID 26014281]; aflatoxin B1 [PMID 30157460]; all-trans-retinoic acid [PMID 23724009]; aristolochic acid A [PMID 33212167]; benzo[a]pyrene [PMID 27901495]; butanal [PMID 26079696]; carbamazepine [PMID 24752500]; cisplatin [PMID 27392435]; diclofenac [PMID 24752500]; dorsomorphin [PMID 27188386]; doxorubicin [PMID 29803840]; entinostat [PMID 26272509, 27188386]; ethyl methanesulfonate [PMID 23649840]; folic acid [PMID 21867686]; fonofos [PMID 22847954]; methyl methanesulfonate [PMID 23649840]; methylmercury chloride [PMID 28001369]; norethisterone acetate [PMID 22217510]; ozone [PMID 35430440]; paracetamol [PMID 22230336]; parathion [PMID 22847954].
AGO4 is affected by pentanal [PMID 26079696]; phenylmercury acetate [PMID 26272509, 27188386]; terbufos [PMID 22847954]; valproic acid [PMID 23179753, 24935251, 25979313, 26272509, 27188386, 28001369].
AGO4 is in a complex with RORA.